Pathway figure: Regulation of hepatic glucose metabolism in health and disease
Paper: Regulation of hepatic glucose metabolism in health and disease. Max C. Petersen, et al. Nat Rev Endocrinol. ;13(10):572-587. PMC5777172, F2
Candidate Homo sapiens genes, from OCR of the figure and alias matching: GCGR, INSR, GCK, PDE3B

Caption: a| Under fasted conditions, glycogenolysis is activated and glycogen synthesis is suppressed. Activation of the glucagon receptor (GCGR) induces increased intracellular concentrations of cyclic AMP (cAMP; indicated by an up arrow), which leads to the activation of protein kinase A (PKA). Activated PKA inhibits the transcription of the glucokinase (GCK) gene; inhibits the dissociation of GCK from glucokinase regulatory protein (GKRP), and thus induces the nuclear sequestration of GCK; phosphorylates, and thus inactivates, glycogen synthase; and phosphorylates and activates phosphorylase kinase, which activates glycogen phosphorylase by phosphorylating Ser15. Phosphorylated, active glycogen phosphorylase also binds to and inhibits the GL subunit of protein phosphatase 1 (PP1), which prevents the PP1-dependent dephosphorylation and inactivation of glycogen synthase. The coordinated activation of glycogen phosphorylase and inhibition of glycogen synthase result in net glycogenolysis. b | Under fed conditions, hormonal and allosteric mechanisms coordinate the stimulation of glycogen synthesis through direct and indirect pathways. Glucose promotes the dissociation of GCK from GKRP, which leads to the cytoplasmic translocation of GCK; glucose also allosterically inhibits glycogen phosphorylase. The ‘direct pathway’ of glycogen synthesis involves the conversion of glucose to glucose-6-phosphate and its subsequent incorporation into glycogen, with all six carbons of the glucosyl unit intact. The ‘indirect pathway’ of glycogen synthesis involves the conversion of glucose to pyruvate, and pyruvate to glucose-6-phosphate, before incorporation into glycogen. Glucose-6-phosphate both allosterically activates glycogen synthase and is a substrate for glycogen synthesis. Insulin activates AKT, which, in turn, induces the transcription of GCK and the cytoplasmic translocation of GCK and activates phosphodiesterase 3B (PDE3B), which decreases intracellular levels of cAMP (indicated by a down arrow) and leads to the inhibition of the PKA-dependent processes described in part a. Active PP1 with its GL targeting subunit dephosphorylates and inactivates glycogen phosphorylase, and dephosphorylates and activates glycogen synthase. The coordinated inhibition of glycogen phosphorylase and activation of glycogen synthase result in net hepatic glycogen synthesis. In parts a, b the insulin receptor (INSR) and glucagon receptor (GCGR) are shown in faded colours for context, and grey inhibitory arrows depict the processes in which they are not dominant. The dashed arrows indicate dephosphorylation. Small up and down arrows indicate an increase or decrease, respectively, in protein level or activity. GLUT2, glucose transporter 2; pSer15, phosphorylated Ser15.
